ATP2A1 (ATPase, Ca++ transporting, cardiac muscle, fast twitch 1)
Signalling relations curated in SPIKE. Organism: Homo sapiens.

- Member of: ATP2A (family)
- Downstream: ATP2A1 activates (+) Ca_2+ [Pinton 2008, PMID 18955969]
- Interacts with: TNFRSF1B (Y2H) [PMID 14743216, 17145710]